LUC7L3: innate immunity interactions
Curated in InnateDB. Organism: Homo sapiens.

SUZ12 physically associates with LUC7L3 (physical association). anti bait coimmunoprecipitation, epithelial cell, prostate gland, PMID 24457600